Cerebellar Diseases
Organism: Homo sapiens
Source: DisGeNet, disease

Members (6):
1. AHI1, CASK, NOS1, PTF1A, RPGRIP1L, TINF2